Organism: Homo sapiens
Source: DisGeNet, disease

Members (3):
F5, PLAU, PROS1

Category: Septic Phlebitis, Sagittal Sinus